Flavonol biosynthesis pathway in tomato
SlMYB12 Regulates Flavonol Synthesis in Three Different Cherry Tomato Varieties. Shaoli Wang, et al. Sci Rep. 2018;8:1582. PMC5785513, F1

Flavonol biosynthesis pathway in tomato. The enzymes involved in each step are abbreviated: CM, chorismate mutase; PDH, prephenate aminotransferase; PAL, phenylalanine ammonialyase; C4H, cinnamate 4-hydroxylase; 4CL, 4-hydroxycinnamoyl CoA ligase; CHS, chalcone synthase; CHI, chalcone isomerase; F3H, flavanone-3-hydroxylase; F3′H, flavonoid-3′-hydrosylase; FLS, flavonol synthase; GT, flavonol-3-glucosyltransferase; RT, flavonol-3-glucoside-rhamnosyltransferase.
